Pathway figure: Linking pathways to disease: Crohn's disease (from Wang et al
Paper: Role of Cytokines in Systemic Lupus Erythematosus: Recent Progress from GWAS and Sequencing. John J. Connolly, et al. J Biomed Biotechnol. 2012;2012:798924. PMC3359833, F2
Candidate Homo sapiens genes, from OCR of the figure and alias matching: IL12RB1, IL12RB2, IL23R, JAK2, TYK2, STAT3, STAT4, RORA, TBX21, IL18RAP, CCR5, CCR6, CXCR3

Caption: Linking pathways to disease: Crohn's disease (from Wang et al. []). As an example of how biological pathways are involved in disease pathogenesis, the authors illustrate a manually compiled pathway centered on IL-12 and IL-23. For each gene, the most significant P value among SNPs close to the gene (based on GWAS) was annotated. Only three genes at two loci (IL12B at 5q33 and IL23R-IL12RB2 at 1p31) showed genome-wide significant signals, but three further genes (JAK2, CCR6, and STAT3) in the pathway were confirmed as susceptibility candidates in replication studies. Six further genes in this pathway were reported as Crohn's disease susceptibility genes by other association and functional studies.
